Pathway: L-lysine biosynthesis via DAP pathway
Organism: Arabidopsis thaliana (Mouse-ear cress)

Class: Amino-acid biosynthesis

Sub-pathway: (S)-tetrahydrodipicolinate from L-aspartate
Step 1 of 4: Aspartokinase 1, chloroplastic, gene AK1 (At5g13280), UniProt Q9LYU8, EC 2.7.2.4
  L-aspartate + ATP = 4-phospho-L-aspartate + ADP [RHEA:23776]
  Regulation: Inhibited by S-adenosyl-L-methionine (SAM) and lysine in a synergistic manner. No inhibition by threonine, leucine or SAM alone, and no activation or inhibition by alanine, cysteine, isoleucine, serine, valine, methionine, glutamine, asparagine, glutamic acid or arginine.
  Location: Plastid, chloroplast
Step 1 of 4: Aspartokinase 2, chloroplastic, gene AK2 (At5g14060), UniProt O23653, EC 2.7.2.4
  L-aspartate + ATP = 4-phospho-L-aspartate + ADP [RHEA:23776]
  Regulation: Allosterically inhibited by lysine, but not by S-adenosyl-L-methionine (SAM). K(0.5) for lysine in the presence of physiological concentrations of substrates is 12.5 uM. No inhibition by threonine or leucine and no activation or inhibition by alanine, cysteine, isoleucine, serine, valine, methionine, glutamine, asparagine, glutamic acid or arginine.
  Location: Plastid, chloroplast
  Function: Involved in the first step of essential amino acids lysine, threonine, methionine and isoleucine synthesis via the aspartate-family pathway.
Step 1 of 4: Aspartokinase 3, chloroplastic, gene AK3 (At3g02020), UniProt Q9S702, EC 2.7.2.4
  L-aspartate + ATP = 4-phospho-L-aspartate + ADP [RHEA:23776]
  Regulation: Allosterically inhibited by lysine, but not by S-adenosyl-L-methionine (SAM). K(0.5) for lysine in the presence of physiological concentrations of substrates is 7.4 uM. No inhibition by threonine or leucine and no activation or inhibition by alanine, cysteine, isoleucine, serine, valine, methionine, glutamine, asparagine, glutamic acid or arginine.
  Location: Plastid, chloroplast
Step 1 of 4: Bifunctional aspartokinase/homoserine dehydrogenase 1, chloroplastic, gene AKHSDH1 (At1g31230), UniProt Q9SA18, EC 2.7.2.4, 1.1.1.3
  L-aspartate 4-semialdehyde + NADPH + H(+) => L-homoserine + NADP(+) [RHEA:15761] PMID:16216875
  L-aspartate 4-semialdehyde + NADH + H(+) => L-homoserine + NAD(+) [RHEA:15757] PMID:16216875
  L-aspartate + ATP => 4-phospho-L-aspartate + ADP [RHEA:23776] PMID:16216875
  Cofactors: a metal cation
  Regulation: Inhibition of aspartate kinase activity by threonine and leucine and 3-fold activation by cysteine, isoleucine, valine, serine and alanine at 2.5 mM. Partial inhibition of homoserine dehydrogenase activity by threonine and cysteine (14% of activity remaining at saturation with either amino acid). No synergy between the effectors for both activation or inhibition.
  Location: Plastid, chloroplast
  Evidence for the pathway: curator inference (PMID:16216875)
Step 1 of 4: Bifunctional aspartokinase/homoserine dehydrogenase 2, chloroplastic, gene AKHSDH2 (At4g19710), UniProt O81852, EC 2.7.2.4, 1.1.1.3
  L-aspartate 4-semialdehyde + NADPH + H(+) => L-homoserine + NADP(+) [RHEA:15761] PMID:11812230, PMID:12435751, PMID:16216875
  L-homoserine + NAD(+) = L-aspartate 4-semialdehyde + NADH + H(+) [RHEA:15757]
  L-aspartate + ATP => 4-phospho-L-aspartate + ADP [RHEA:23776] PMID:11812230, PMID:16216875, PMID:12435751
  Cofactors: a metal cation
  Regulation: Threonine interaction with Gln-443 leads to inhibition of aspartate kinase activity and facilitates the binding of a second threonine on Gln-524, leading to a partial inhibition of homoserine dehydrogenase activity (25% of activity remaining at saturation with threonine). Homoserine dehydrogenase activity is also partially inhibited by cysteine (15% of activity remaining at saturation with cysteine). No synergy between threonine and cysteine for the inhibition. 13-fold activation of aspartate kinase activity by cysteine, isoleucine, valine, serine and alanine at 2.5 mM and 4-fold activation by leucine at 2.5 mM, but no activation of homoserine dehydrogenase activity.
  Location: Plastid, chloroplast
  Evidence for the pathway: curator inference (PMID:11812230, PMID:16216875)
Step 3 of 4: 4-hydroxy-tetrahydrodipicolinate synthase 1, chloroplastic, gene DHDPS1 (At3g60880), UniProt Q9LZX6, EC 4.3.3.7
  L-aspartate 4-semialdehyde + pyruvate = (2S,4S)-4-hydroxy-2,3,4,5-tetrahydrodipicolinate + H2O + H(+) [RHEA:34171]
  Location: Plastid, chloroplast
  Function: Catalyzes the condensation of (S)-aspartate-beta-semialdehyde [(S)-ASA] and pyruvate to 4-hydroxy-tetrahydrodipicolinate (HTPA).
Step 3 of 4: 4-hydroxy-tetrahydrodipicolinate synthase 2, chloroplastic, gene DHDPS2 (At2g45440), UniProt Q9FVC8, EC 4.3.3.7
  L-aspartate 4-semialdehyde + pyruvate = (2S,4S)-4-hydroxy-2,3,4,5-tetrahydrodipicolinate + H2O + H(+) [RHEA:34171]
  Location: Plastid, chloroplast
  Function: Catalyzes the condensation of (S)-aspartate-beta-semialdehyde [(S)-ASA] and pyruvate to 4-hydroxy-tetrahydrodipicolinate (HTPA).
Step 4 of 4: 4-hydroxy-tetrahydrodipicolinate reductase 1, chloroplastic, gene DAPB1 (At2g44040), UniProt O80574, EC 1.17.1.8
  (S)-2,3,4,5-tetrahydrodipicolinate + NAD(+) + H2O = (2S,4S)-4-hydroxy-2,3,4,5-tetrahydrodipicolinate + NADH + H(+) [RHEA:35323]
  (S)-2,3,4,5-tetrahydrodipicolinate + NADP(+) + H2O = (2S,4S)-4-hydroxy-2,3,4,5-tetrahydrodipicolinate + NADPH + H(+) [RHEA:35331]
  Location: Plastid, chloroplast
  Function: Catalyzes the conversion of 4-hydroxy-tetrahydrodipicolinate (HTPA) to tetrahydrodipicolinate.
Step 4 of 4: 4-hydroxy-tetrahydrodipicolinate reductase 2, chloroplastic, gene DAPB2 (At3g59890), UniProt Q8LB01, EC 1.17.1.8
  (S)-2,3,4,5-tetrahydrodipicolinate + NAD(+) + H2O = (2S,4S)-4-hydroxy-2,3,4,5-tetrahydrodipicolinate + NADH + H(+) [RHEA:35323]
  (S)-2,3,4,5-tetrahydrodipicolinate + NADP(+) + H2O = (2S,4S)-4-hydroxy-2,3,4,5-tetrahydrodipicolinate + NADPH + H(+) [RHEA:35331]
  Location: Plastid, chloroplast
  Function: Catalyzes the conversion of 4-hydroxy-tetrahydrodipicolinate (HTPA) to tetrahydrodipicolinate.

Sub-pathway: LL-2,6-diaminopimelate from (S)-tetrahydrodipicolinate (aminotransferase route)
Step 1 of 1: LL-diaminopimelate aminotransferase, chloroplastic, gene DAP (At4g33680), UniProt Q93ZN9, EC 2.6.1.83
  (2S,6S)-2,6-diaminopimelate + 2-oxoglutarate = (S)-2,3,4,5-tetrahydrodipicolinate + L-glutamate + H2O + H(+) [RHEA:23988] PMID:16361515, PMID:17583737
  Cofactors: pyridoxal 5'-phosphate
  Location: Plastid, chloroplast

Sub-pathway: DL-2,6-diaminopimelate from LL-2,6-diaminopimelate
Step 1 of 1: Diaminopimelate epimerase, chloroplastic, gene DAPF (At3g53580), UniProt Q9LFG2, EC 5.1.1.7
  (2S,6S)-2,6-diaminopimelate = meso-2,6-diaminopimelate [RHEA:15393]
  Regulation: Inhibited by aziridino-diaminopimelate (AziDAP).
  Location: Plastid, chloroplast
  Function: Racemase that operates by a 'two-base' mechanism, which involves one active-site cysteine acting as a base to abstract the alpha-proton of an amino acid, while a second cysteine thiol functions as an acid to reprotonate the resulting planar carbanionic intermediate from the opposite face.

Sub-pathway: L-lysine from DL-2,6-diaminopimelate
Step 1 of 1: Diaminopimelate decarboxylase 1, chloroplastic, gene LYSA1 (At3g14390), UniProt Q949X7, EC 4.1.1.20
  meso-2,6-diaminopimelate + H(+) = L-lysine + CO2 [RHEA:15101]
  Cofactors: pyridoxal 5'-phosphate
  Location: Plastid, chloroplast
  Function: Specifically catalyzes the decarboxylation of meso-diaminopimelate (meso-DAP) to L-lysine.
Step 1 of 1: Diaminopimelate decarboxylase 2, chloroplastic, gene LYSA2 (At5g11880), UniProt Q94A94, EC 4.1.1.20
  meso-2,6-diaminopimelate + H(+) = L-lysine + CO2 [RHEA:15101]
  Cofactors: pyridoxal 5'-phosphate
  Location: Plastid, chloroplast
